Organism: Anaeromyxobacter sp. (strain Fw109-5)

Member: Phosphomethylpyrimidine synthase, gene thiC (Anae109_2167), UniProt A7HCC3, EC 4.1.99.17
  5-amino-1-(5-phospho-beta-D-ribosyl)imidazole + S-adenosyl-L-methionine = 4-amino-2-methyl-5-(phosphooxymethyl)pyrimidine + CO + 5'-deoxyadenosine + formate + L-methionine + 3 H(+) [RHEA:24840]
  Cofactors: [4Fe-4S] cluster
  Evidence for the pathway: by sequence model
Member: Thiazole synthase, gene thiG (Anae109_1346), UniProt A7HA08, EC 2.8.1.10
  [ThiS sulfur-carrier protein]-C-terminal-Gly-aminoethanethioate + 2-iminoacetate + 1-deoxy-D-xylulose 5-phosphate = [ThiS sulfur-carrier protein]-C-terminal Gly-Gly + 2-[(2R,5Z)-2-carboxy-4-methylthiazol-5(2H)-ylidene]ethyl phosphate + 2 H2O + H(+) [RHEA:26297]
  Location: Cytoplasm
  Function: Catalyzes the rearrangement of 1-deoxy-D-xylulose 5-phosphate (DXP) to produce the thiazole phosphate moiety of thiamine. Sulfur is provided by the thiocarboxylate moiety of the carrier protein ThiS. In vitro, sulfur can be provided by H(2)S.
  Evidence for the pathway: by sequence model

Pathway: thiamine diphosphate biosynthesis (cofactor biosynthesis) in Anaeromyxobacter sp. (strain Fw109-5).
